Pathway: CTP biosynthesis via de novo pathway
Organism: Levilactobacillus brevis (strain ATCC 367 / BCRC 12310 / CIP 105137 / JCM 1170 / LMG 11437 / NCIMB 947 / NCTC 947) (Lactobacillus brevis)

Class: Pyrimidine metabolism

Sub-pathway: UDP from UMP (UMPK route)
Step 1 of 1: Uridylate kinase, gene pyrH (LVIS_1348), UniProt Q03QS3, EC 2.7.4.22
  UMP + ATP = UDP + ADP [RHEA:24400]
  Regulation: Allosterically activated by GTP. Inhibited by UTP.
  Location: Cytoplasm
  Function: Catalyzes the reversible phosphorylation of UMP to UDP.
  Evidence for the pathway: by sequence model

Sub-pathway: CTP from UDP
Step 2 of 2: CTP synthase, gene pyrG (LVIS_0487), UniProt Q03T27, EC 6.3.4.2
  UTP + L-glutamine + ATP + H2O = CTP + L-glutamate + ADP + phosphate + 2 H(+) [RHEA:26426]
  L-glutamine + H2O = L-glutamate + NH4(+) [RHEA:15889]
  UTP + NH4(+) + ATP = CTP + ADP + phosphate + 2 H(+) [RHEA:16597]
  Regulation: Allosterically activated by GTP, when glutamine is the substrate; GTP has no effect on the reaction when ammonia is the substrate. The allosteric effector GTP functions by stabilizing the protein conformation that binds the tetrahedral intermediate(s) formed during glutamine hydrolysis. Inhibited by the product CTP, via allosteric rather than competitive inhibition.
  Function: Catalyzes the ATP-dependent amination of UTP to CTP with either L-glutamine or ammonia as the source of nitrogen. Regulates intracellular CTP levels through interactions with the four ribonucleotide triphosphates.
  Evidence for the pathway: by sequence model
